AT1G71710, DNAse I-like superfamily protein (Arabidopsis thaliana)
============================================================

Lipid-related gene in the LIPID MAPS Proteome Database (LMP010154). Gene ID 843501. UniProt F4IA20, Q8H0Z6.

Synonyms: F14O23.9; F14O23_9
GO process: phosphatidylinositol dephosphorylation (IEA)
Domains: Endonuclease/exonuclease/phosphatase; Inositol polyphosphate-related phosphatase